BUD14 Scer inhibits mitotic exit
GO-CAM causal activity model. Organism: Saccharomyces cerevisiae S288C.
Gene products: BUD14

Activities:
1. protein phosphatase regulator activity, enabled by BUD14 [direct assay, mutant phenotype: PMID 16107882]
   occurs in: nucleus [PMID 22842922]
   part of: negative regulation of exit from mitosis [PMID 34633288]